Pathway: agmatine biosynthesis
Organism: Prochlorococcus marinus (strain MIT 9215)

Class: Amine and polyamine biosynthesis

Sub-pathway: agmatine from L-arginine
Step 1 of 1: Biosynthetic arginine decarboxylase, gene speA (P9215_00551), UniProt A8G243, EC 4.1.1.19
  L-arginine + H(+) = agmatine + CO2 [RHEA:17641]
  Cofactors: Mg(2+), pyridoxal 5'-phosphate
  Function: Catalyzes the biosynthesis of agmatine from arginine.
  Evidence for the pathway: by sequence model
